Demethylmenaquinol-8 Biosynthesis (MetaCyc pathway class)

ModelSEED biochemistry holds 10 reactions in this class.

Broader classes: Demethylmenaquinol Biosynthesis; Menaquinol Biosynthesis; Quinol and Quinone Biosynthesis; Cofactor, Prosthetic Group, Electron Carrier, and Vitamin Biosynthesis

Narrower classes: 1,4-Dihydroxy-2-Naphthoate Biosynthesis

Pathways whose reactions all fall in this class (4):
- 2-carboxy-1,4-naphthoquinol biosynthesis (8 reactions)
- demethylmenaquinol-8 biosynthesis I (1 reactions)
- demethylmenaquinol-8 biosynthesis II (1 reactions)
- superpathway of demethylmenaquinol-8 biosynthesis I (9 reactions)